Organism: Sulfurovum sp. (strain NBC37-1)

Member: Acyl carrier protein, gene acpP (SUN_2166), UniProt A6QC97
  Location: Cytoplasm
  Function: Carrier of the growing fatty acid chain in fatty acid biosynthesis.
  Evidence for the pathway: by sequence model
Member: Beta-ketoacyl-[acyl-carrier-protein] synthase III, gene fabH (SUN_2048), UniProt A6QBY0, EC 2.3.1.180
  malonyl-[ACP] + acetyl-CoA + H(+) = 3-oxobutanoyl-[ACP] + CO2 + CoA [RHEA:12080]
  Location: Cytoplasm
  Function: Catalyzes the condensation reaction of fatty acid synthesis by the addition to an acyl acceptor of two carbons from malonyl-ACP. Catalyzes the first condensation reaction which initiates fatty acid synthesis and may therefore play a role in governing the total rate of fatty acid production. Possesses both acetoacetyl-ACP synthase and acetyl transacylase activities. Its substrate specificity determines the biosynthesis of branched-chain and/or straight-chain of fatty acids.
  Evidence for the pathway: by sequence model

Pathway: fatty acid biosynthesis (lipid metabolism) in Sulfurovum sp. (strain NBC37-1).
